Reaction: (2S,3S)-2-methylcitrate = 2-methyl-cis-aconitate + H2O
Mass and charge balanced.
Compounds:
- (2S,3S)-2-methylcitrate (MNXM1108544; chebi:58853), C7H7O7, charge -3, SMILES C[C@H](C(=O)[O-])[C@@](O)(CC(=O)[O-])C(=O)[O-]
- 2-methyl-cis-aconitate (MNXM1792; chebi:57872), C7H5O6, charge -3, SMILES C/C(C(=O)[O-])=C(\CC(=O)[O-])C(=O)[O-]
- H2O (WATER; mnx:WATER), H2O, charge 0, SMILES [H]O[H]

The same reaction in each source database:
- KEGG: 2-Methylcitrate <=> (Z)-But-2-ene-1,2,3-tricarboxylate + H2O
- MetaCyc: (2S,3S)-2-methylcitrate <=> cis-2-methylaconitate + H2O
- Rhea: (2S,3S)-2-methylcitrate = 2-methyl-cis-aconitate + H2O
- ModelSEED: (2S,3S)-2-hydroxybutane-1,2,3-tricarboxylate = H2O + cis-2-Methylaconitate
- VMH: 2-methylcitrate(3-) => Water + (Z)-but-2-ene-1,2,3-tricarboxylate

Names: (2S,3S)-2-hydroxybutane-1,2,3-tricarboxylate hydro-lyase [(Z)-but-2-ene-1,2,3-tricarboxylate-forming]; 2-hydroxybutane-1,2,3-tricarboxylate hydro-lyase; 2-METHYLCITRATE-DEHYDRATASE-RXN.c; 2-methylcitrate dehydratase; 2-methylcitrate hydro-lyase; PrpD
EC numbers: 4.2.1.79 (2-methylcitrate dehydratase)
Source identifiers: KEGG R04424, MetaCyc 2-METHYLCITRATE-DEHYDRATASE-RXN, Rhea 17725, ModelSEED rxn17391, VMH MCITD
MetaNetX MNXR191985
